degradation of the rar and rxr by the proteasome
Signed pathway graph from BioCarta. Organism: Homo sapiens.

RXR/RAR/ubiquitin promotes (+) protein ubiquitination (process)
RXR/RAR/Retinoid is a complex of RXRA, RARA, Retinoids
RXR/RAR/Retinoid promotes (+) protein ubiquitination (process)
ubiquitin promotes (+) protein ubiquitination (process)

Genes (2): RARA, RXRA